Pathway figure: Molecular Mechanisms of Callus Induction.(A) Auxin-induced callus formation
Paper: Plant Callus: Mechanisms of Induction and Repression. Momoko Ikeuchi, et al. Plant Cell. 2013 Sep;25(9):3159-3173. PMC3809525, Figure 4
Candidate Homo sapiens genes, from OCR of the figure and alias matching: ADGRL2, KIF22, ESR1, ESR2, ADGRL1, DNAJC22

Caption: Molecular Mechanisms of Callus Induction.(A) Auxin-induced callus formation. Auxin signaling is transduced via ARF transcription factors, especially ARF7 and ARF19, to activate the expression of LBD family transcription factors, LBD16, LBD17, LBD18, and LBD29. These LBDs in turn induce E2Fa, a transcription factor that plays a central role in cell cycle reentry. The PRZ1/AtADA2 protein mediates auxin-dependent repression of CDK inhibitors, KRP2, KRP3, and KRP7. How auxin modulates the expression and/or activity of PRZ1/AtADA2 is currently unknown.(B) Cytokinin-induced callus formation. Cytokinin signaling is transduced via two-component regulatory pathway to activate the type-B ARR transcription factors. The expression of CYCD3;1 is sharply upregulated by cytokinin, but whether it is directly activated by type-B ARR is not known. The AP2/ERF transcription factor ESR1 is also upregulated by cytokinin. ESR1 and its functionally redundant homolog ESR2 might mediate cell cycle reactivation since ESR2 induces the expression of CYCD1;1 as well as a DOF binding transcription factor OBP1. OBP1 is thought to promote the cell cycle progression by inducing expression of CYCD3;3 and several other cell cycle regulators.(C) Wound-induced callus formation. Complete excision of the Arabidopsis hypocotyls induces the expression of WIND1, WIND2, WIND3, and WIND4 genes at the wound site, which in turn upregulates the cytokinin response to promote callus formation. When Arabidopsis stems are half-cut, auxin transported from the shoot apex accumulates at the upper end of the wound site, which then induces the expression of ANAC071 gene. Auxin is depleted from the lower end, resulting in the induction of the RAP2.6L gene. Both of these responses are required for the local activation of cell proliferation to heal the gap at the wound site. Dotted lines indicate the wound site.(D) Callus formation by the reacquisition of embryonic or meristematic fate. Overexpression of each of the master regulators in the egg cell fate (RKD1 and RKD2), embryonic fate (RKD4, LEC1, LEC2, AGL15, and BBM), or meristem fate (WUS) is sufficient to induce callus formation. Proteins with confirmed function in callus formation are highlighted with white circles, while those inferred in callus formation based on indirect evidence are unmarked.
